Histidine decarboxylase (hdc, UniProt A7KBS5)

Organism: not recorded

Reactions catalysed:
L-Histidine <=> Histamine + Carbon dioxide